MNXR154652: Aminopeptidase

Reaction: Ala-L-Thr-L (MNXM1092536) + H2O (WATER) = L-alanine (MNXM1105732) + L-threonine (MNXM142)
Not balanced or not checked.

The same reaction in each source database:
- BiGG AMPEP2 (Aminopeptidase): L-Alanine + L-Threonine = H2O H2O + Ala-L-Thr-L
